GTPase IMAP family member 2
KEGG ortholog K27760
Symbol: GIMAP2

[Genes in model organisms]
Homo sapiens (human): GIMAP2
